Fatty acid biosynthesis in Borrelia garinii subsp. bavariensis (strain ATCC BAA-2496 / DSM 23469 / PBi) (Borreliella bavariensis)

Class: Lipid metabolism

Member: Acyl carrier protein, gene acpP (BG0726), UniProt Q660G8
  Location: Cytoplasm
  Function: Carrier of the growing fatty acid chain in fatty acid biosynthesis.
  Evidence for the pathway: by sequence model
